Type: protein
Organism: Homo sapiens

Targets:
[this protein] up-regulates the activity of NDN (indirect). PMID 25012566
[this protein] up-regulates TAOK1 (indirect). PMID 12665513
[this protein] up-regulates TAOK2 (indirect). PMID 12665513
[this protein] down-regulates CREB1 (indirect). PMID 39580518
[this protein] down-regulates HES1. PMID 39580518
[this protein] down-regulates Microtubule_polimerization (phenotype) (indirect). PMID 10224115
[this protein] down-regulates TRIM21. PMID 39580518
[this protein] up-regulates the activity of TRIM21 by binding. PMID 39580518
[this protein] up-regulates the activity of Tubulin (protein family) by binding. PMID 10224115

Regulator: GNAO1
Identifier: P09471
Protein name: Guanine nucleotide-binding protein G(o) subunit alpha